Compound: Valienol 7-phosphate
KEGG compound C21415

Properties
Formula: C7H13O8P
Exact mass: 256.0348
Mol weight: 256.15

Reactions
Valienone 7-phosphate <=> Valienol 7-phosphate (R11498)
Valienol 7-phosphate <=> Valienol 1-phosphate (R11499)

Pathways
Acarbose and validamycin biosynthesis (map00525)
Biosynthesis of secondary metabolites (map01110)

Cross-references
PubChem: 328082958
